neoxanthin
Homo sapiens, Comparative Toxicogenomics Database, MeSH C011947

Neoxanthin affects the localization of protein:
- AIFM1 (PMID 17186379)

Neoxanthin results in increased activity of protein:
- CASP8 (PMID 17186379)

Interactions in context:
- neoxanthin results in increased cleavage of and results in increased activity of CASP3 protein (PMID 17186379)
- neoxanthin results in increased cleavage of and results in increased activity of CASP9 protein (PMID 17186379)

Effects on cell and tissue processes:
- neoxanthin results in increased apoptotic DNA fragmentation, in HCT116 Cells (PMID 17186379)
- neoxanthin results in increased apoptotic process, in HCT116 Cells (PMID 17186379)
- neoxanthin results in decreased regulation of mitochondrial membrane potential, in HCT116 Cells (PMID 17186379)
